Reaction: 5,10-methylenetetrahydrofolate:dUMP C-methyltransferase
KEGG reaction R02101

Equation:
dUMP + 5,10-Methylenetetrahydrofolate <=> Dihydrofolate + dTMP

Compounds:
  5,10-Methylenetetrahydrofolate (C00143, C20H23N7O6)
  dTMP (C00364, C10H15N2O8P)
  dUMP (C00365, C9H13N2O8P)
  Dihydrofolate (C00415, C19H21N7O6)

Substrate-product pairs:
  5,10-Methylenetetrahydrofolate / Dihydrofolate (RC00219)
  dTMP / dUMP (RC00332)

Pathways:
  Pyrimidine metabolism (map00240)
  One carbon pool by folate (map00670)
  Metabolic pathways (map01100)
  Nucleotide metabolism (map01232)

Modules:
  Pyrimidine deoxyribonucleotide biosynthesis, UDP => dTTP (M00938)

Enzymes:
  thymidylate synthase (EC 2.1.1.45)

Orthologs:
  thymidylate synthase (thyA, TYMS, K00560): human TYMS; budding yeast CDC21; E. coli thyA
  dihydrofolate reductase / thymidylate synthase (DHFR-TS, K13998): Arabidopsis THY-1, AT2G21550, THY-2

Cross-references:
  RHEA: 12107
